Organism: Aspergillus niger CBS 513.88
Core enzymes: T3PKS

Genes, in cluster order
- AnPKS (ANI_1_382054; XP_001390871.1): type III polyketide synthase AnPKS

References: PMID 21903388, doi:10.1016/j.bmcl.2011.08.058

The cluster makes alkyl pyrones (FunBGCs FBGC00501).